RISC (RNA-induced silencing complex)
Signalling relations curated in SPIKE. Organism: Homo sapiens.
RNA-Induced Silencing Complex, or RISC, is a multiprotein complex that incorporates one strand of a small interfering RNA (siRNA) or micro RNA (miRNA). RISC uses the siRNA or miRNA as a template for recognizing complementary mRNA. When it finds a complementary strand, it activates RNase and cleaves the RNA. This process is important both in gene regulation by microRNAs and in defense against viral infections, which often use double-stranded RNA as an infectious vector.

Complex with members: TARBP2, AGO2, DICER1, HSP90